Pentose phosphate pathway in Pseudomonas aeruginosa (strain ATCC 15692 / DSM 22644 / CIP 104116 / JCM 14847 / LMG 12228 / 1C / PRS 101 / PAO1)

Class: Carbohydrate degradation

Sub-pathway: D-ribose 5-phosphate from D-ribulose 5-phosphate (non-oxidative stage)
Step 1 of 1: Ribose-5-phosphate isomerase A, gene rpiA (PA0330), UniProt Q9I6G1, EC 5.3.1.6
  aldehydo-D-ribose 5-phosphate = D-ribulose 5-phosphate [RHEA:14657]
  Function: Catalyzes the reversible conversion of ribose-5-phosphate to ribulose 5-phosphate.
  Evidence for the pathway: by sequence model

Sub-pathway: D-glyceraldehyde 3-phosphate and beta-D-fructose 6-phosphate from D-ribose 5-phosphate and D-xylulose 5-phosphate (non-oxidative stage)
Step 2 of 3: Transaldolase, gene tal (PA2796), UniProt Q9I047, EC 2.2.1.2
  D-sedoheptulose 7-phosphate + D-glyceraldehyde 3-phosphate = D-erythrose 4-phosphate + beta-D-fructose 6-phosphate [RHEA:17053]
  Location: Cytoplasm
  Evidence for the pathway: by sequence model

Sub-pathway: D-ribulose 5-phosphate from D-glucose 6-phosphate (oxidative stage)
Step 1 of 3: Glucose-6-phosphate 1-dehydrogenase, gene zwf (PA3183), UniProt O68282, EC 1.1.1.363
  D-glucose 6-phosphate + NAD(+) = 6-phospho-D-glucono-1,5-lactone + NADH + H(+) [RHEA:38215] PMID:9537370
  D-glucose 6-phosphate + NADP(+) = 6-phospho-D-glucono-1,5-lactone + NADPH + H(+) [RHEA:15841] PMID:9537370
  Evidence for the pathway: by sequence model
Step 2 of 3: 6-phosphogluconolactonase, gene pgl (PA3182), UniProt Q9X2N2, EC 3.1.1.31
  6-phospho-D-glucono-1,5-lactone + H2O = 6-phospho-D-gluconate + H(+) [RHEA:12556]
